Organism: Bos taurus
Type: enzyme
General function: Energy production and conversion

Associated metabolites:
Iron; Heme

Protein: Cytochrome b (gene cytB, UniProt Q1P9M0, BMDBP01449)